Schematic biosynthetic pathway of aliphatic and indole glucosinolates and involved genes (modified from Yi et al
Cultivar-Specific Changes in Primary and Secondary Metabolites in Pak Choi (Brassica Rapa, Chinensis Group) by Methyl Jasmonate. Moo Jung Kim, et al. Int J Mol Sci. 2017 May;18(5):1004. PMC5454917, F1

Schematic biosynthetic pathway of aliphatic and indole glucosinolates and involved genes (modified from Yi et al. []). Genes following numbers in brackets are analyzed in this study (). Gene names in light blue without a number were not analyzed in this study. The dashed line separates the biosynthesis pathway into three sections—chain elongation, core-structure biosynthesis, and secondary modification with addition of glucosinolate hydrolysis products. The dashed lines between compounds are to clarify and group the compounds from the same precursor or in the same group. Dotted arrow indicates another reaction pathway without involving of ESP. ESM1 regulates ESP (bar and dash).

Possible Homo sapiens genes, matched automatically to the figure's text: PSENEN
